Lipopolysaccharide biosynthesis in Brucella melitensis biotype 2 (strain ATCC 23457)

Class: Bacterial outer membrane biogenesis

Member: 2-dehydro-3-deoxyphosphooctonate aldolase, gene kdsA (BMEA_A1178), UniProt C0RJA4, EC 2.5.1.55
  D-arabinose 5-phosphate + phosphoenolpyruvate + H2O = 3-deoxy-alpha-D-manno-2-octulosonate-8-phosphate + phosphate [RHEA:14053]
  Location: Cytoplasm
  Evidence for the pathway: by sequence model
Member: 3-deoxy-manno-octulosonate cytidylyltransferase, gene kdsB (BMEA_A0040), UniProt C0RGA2, EC 2.7.7.38
  3-deoxy-alpha-D-manno-oct-2-ulosonate + CTP = CMP-3-deoxy-beta-D-manno-octulosonate + diphosphate [RHEA:23448]
  Location: Cytoplasm
  Function: Activates KDO (a required 8-carbon sugar) for incorporation into bacterial lipopolysaccharide in Gram-negative bacteria.
  Evidence for the pathway: by sequence model
